Organism: Spinacia oleracea (Spinach)

Member: Glucose-1-phosphate adenylyltransferase small subunit, UniProt P55235, EC 2.7.7.27
  alpha-D-glucose 1-phosphate + ATP + H(+) = ADP-alpha-D-glucose + diphosphate [RHEA:12120]
  Regulation: Activated by 3'phosphoglycerate, inhibited by orthophosphate. Allosteric regulation.
  Location: Plastid, chloroplast. Plastid, amyloplast
  Function: This protein plays a role in synthesis of starch. It catalyzes the synthesis of the activated glycosyl donor, ADP-glucose from Glc-1-P and ATP.
Member: Glucose-1-phosphate adenylyltransferase large subunit, UniProt P55236, EC 2.7.7.27
  alpha-D-glucose 1-phosphate + ATP + H(+) = ADP-alpha-D-glucose + diphosphate [RHEA:12120]
  Regulation: Activated by 3'phosphoglycerate, inhibited by orthophosphate. Allosteric regulation.
  Location: Plastid, chloroplast. Plastid, amyloplast

Pathway: starch biosynthesis (glycan biosynthesis) in Spinacia oleracea (Spinach).
